Pathway figure: FASN enables HER2-driven breast cancer resistance to tamoxifen
Paper: Fatty Acid Synthase Confers Tamoxifen Resistance to ER+/HER2+ Breast Cancer. Javier A. Menendez, et al. Cancers (Basel). 2021 Mar;13(5):1132. PMC7961649, F8

Caption: FASN enables HER2-driven breast cancer resistance to tamoxifen. The stimulatory effects of estradiol on FASN expression can be blunted by anti-estrogens in endocrine-responsive ER-positive/HER2- negative breast cancer cells (left). In ER positive/HER2- positive breast cancer cells, however, an AKT/MAPK-related constitutive hyperactivation of FASN expression becomes unaltered in response to estradiol and could be further enhanced by tamoxifen (right). FASN pro-survival signaling is co-opted by HER2 pathway activation to enable breast cancer resistance to tamoxifen. FASN inhibitors may be clinically relevant to countering resistance to tamoxifen in luminal B-like, ER+/HER2+ breast carcinomas. Created with BioRender.com and Mindthegraph.com.
